Organism: Burkholderia multivorans (strain ATCC 17616 / 249)

Sub-pathway: L-glutamate and succinate from L-arginine
Step 2 of 5: N-succinylarginine dihydrolase, gene astB (Bmul_2120), UniProt A9AD18, EC 3.5.3.23
  N(2)-succinyl-L-arginine + 2 H2O + 2 H(+) = N(2)-succinyl-L-ornithine + 2 NH4(+) + CO2 [RHEA:19533]
  Function: Catalyzes the hydrolysis of N(2)-succinylarginine into N(2)-succinylornithine, ammonia and CO(2).
  Evidence for the pathway: by sequence model
Step 4 of 5: N-succinylglutamate 5-semialdehyde dehydrogenase, gene astD (Bmul_2121), UniProt A9AD19, EC 1.2.1.71
  N-succinyl-L-glutamate 5-semialdehyde + NAD(+) + H2O = N-succinyl-L-glutamate + NADH + 2 H(+) [RHEA:10812]
  Function: Catalyzes the NAD-dependent reduction of succinylglutamate semialdehyde into succinylglutamate.
  Evidence for the pathway: by sequence model

Pathway: L-arginine degradation via AST pathway (amino-acid degradation) in Burkholderia multivorans (strain ATCC 17616 / 249).
